ethylbenzene degradation (anaerobic) (MetaCyc pathway; reactions matched in BKMS-react)

1. ethylbenzene + H2O + acceptor = (S)-1-phenylethanol + reduced acceptor
   enzyme: ethylbenzene hydroxylase (EC 1.17.99.2)
   note: natural substrates, generic
   ids: KEGG R05745; MetaCyc RXN-1301; BRENDA BR29162
2. 2 ATP + acetophenone + HCO3- + H2O + H+ = 2 ADP + 2 phosphate + 3-oxo-3-phenylpropanoate
   enzyme: acetophenone carboxylase (EC 6.4.1.8)
   note: natural substrates
   ids: KEGG R05453; MetaCyc RXN-1303; BRENDA BR49511
3. (S)-1-phenylethanol + NAD+ = acetophenone + NADH + H+
   enzyme: alcohol dehydrogenase (EC 1.1.1.1) [Homo sapiens ADH1A, ADH1B, ADH1C, ADH6, ADH7, ADH5; Mus musculus Adh1, Adh7, Adh5; Saccharomyces cerevisiae S288C ADH1, ADH2, ADH3, ADH4, ADH5, SFA1; Escherichia coli K-12 yiaY, adhE, adhP, eutG, frmA; Arabidopsis thaliana ADH1, At1g22430, At1g22440, At1g32780, At1g64710, At4g22110, At5g24760, At5g42250, ADH2]; L-iditol 2-dehydrogenase (EC 1.1.1.14) [Homo sapiens SORD; Mus musculus Sord; Bacillus subtilis subsp. subtilis str. 168 gutB]; (S)-1-phenylethanol dehydrogenase (EC 1.1.1.311); (S)-specific secondary alcohol dehydrogenase (EC 1.1.1.B3)
   note: natural substrates
   ids: KEGG R05352; MetaCyc RXN-1302; SABIO-RK 10766,14876; BRENDA BR49435
4. 3-Oxo-3-phenylpropanoate + CoA + ATP <=> Diphosphate + Benzoylacetyl-CoA + AMP
   enzyme:  (EC 6.2.1); no enzyme assigned
   note: natural substrates
   ids: KEGG R05452; MetaCyc RXN-1304
5. Benzoylacetyl-CoA + CoA <=> Benzoyl-CoA + Acetyl-CoA
   enzyme:  (EC 2.3.1); acetyl-CoA C-acyltransferase (EC 2.3.1.16) [Homo sapiens HADHB, SCP2, ACAA1, ACAA2; Mus musculus Hadhb, Scp2, Acaa1a, Acaa1b, Acaa2; Saccharomyces cerevisiae S288C POT1; Escherichia coli K-12 fadA, fadI; Arabidopsis thaliana KAT1, PED1, KAT5; Bacillus subtilis subsp. subtilis str. 168 fadA]
   note: benzoyl acetyl-CoA thiolase; natural substrates
   ids: KEGG R05506; MetaCyc RXN-2006
Gene names in square brackets are Swiss-Prot proteins with that EC number.